GAGE5
Organism: Homo sapiens
Identifier: Q13069
Protein name: G antigen 5

Regulation collected from pathway and interaction resources:
- Binding partners, no direction known: GMCL2 [HPRD, IntAct, SPIKE; PMID 16189514, 25416956]